# interferon omega
KEGG ortholog K05440
Symbol: IFNW

## Pathways
* Cytokine-cytokine receptor interaction (map04060)
* RIG-I-like receptor signaling pathway (map04622)
* JAK-STAT signaling pathway (map04630)

## Functional classification
* KEGG Orthology (KO) > Brite Hierarchies > Protein families: signaling and cellular processes > Cytokines and neuropeptides
* Cytokines and neuropeptides > Cytokines > Interferons

## Genes in model organisms
* Homo sapiens (human): IFNW1

## Cross-references
* GO: 0005132

## References
* Fensterl V and Sen GC. Interferons and viral infections. Biofactors 35:14-20 (2009) doi:10.1002/biof.6
* Adolf GR et al. Human interferon omega 1: isolation of the gene, expression in Chinese hamster ovary cells and characterization of the recombinant protein. Biochim Biophys Acta 1089:167-74 (1991) PMID:1647209
